Organism: Cucumis sativus (Cucumber)

Sub-pathway: 3-phospho-D-glycerate from glycine
Step 3 of 4: Glycerate dehydrogenase, gene HPR-A, UniProt P13443, EC 1.1.1.29
  (R)-glycerate + NAD(+) = 3-hydroxypyruvate + NADH + H(+) [RHEA:17905]
  Location: Peroxisome

Pathway: photorespiration (photosynthesis) in Cucumis sativus (Cucumber).
